Kinetic measurements of one enzymatic reaction
Cucumis sativus: With NAD(+) or NADP(+) as acceptor (EC 1.3.1), ChlAOR (E2S0A5). Source: NADPH-dependent reductases involved in the detoxification of reactive carbonyls in plants (PMID 21169366).
  - forward direction; tissue leaf; rate law Michaelis-Menten; pH 7; kcat 22 ± 4.7 s^-1, concentration(NADPH) 0.0001 M, kcat/Km(3-Penten-2-one) 3.49e+04 ± 8200 M^-1 s^-1, Km(3-Penten-2-one) 0.00063 ± 6e-05 M

Reaction: H+ + NADPH + 3-Penten-2-one <-> NADP+ + 2-Pentanone (SABIO-RK)